# UDP-D-glucose:D-glucose 1-alpha-D-glucosyltransferase
KEGG reaction R11306

[Equation]
UDP-glucose + D-Glucose <=> alpha,alpha-Trehalose + UDP

[Compounds]
- UDP (C00015, C9H14N2O12P2)
- UDP-glucose (C00029, C15H24N2O17P2)
- D-Glucose (C00031, C6H12O6)
- alpha,alpha-Trehalose (C01083, C12H22O11)

[Substrate-product pairs]
- UDP / UDP-glucose (RC00005)
- D-Glucose / alpha,alpha-Trehalose (RC00049)
- UDP-glucose / alpha,alpha-Trehalose (RC02748)

[Pathways]
- Starch and sucrose metabolism (map00500)
- Metabolic pathways (map01100)

[Enzymes]
- alpha,alpha-trehalose synthase (EC 2.4.1.245)

[Orthologs]
- trehalose synthase (treT, K13057)
